Glyoxylate Metabolism in Escherichia coli O157:H7 str. TW14359
Subsystem of iECSP_1301, a genome-scale metabolic model of Escherichia coli O157:H7 str. TW14359. It holds 4 reactions and 4 genes.

1. Glyoxalate carboligase, EC 4.1.1.47
   2 Glyoxylate + H+ -> 2-Hydroxy-3-oxopropanoate + CO2  (cytosol)
   Genes: gcl

2. Glycerate kinase, EC 2.7.1.31
   ATP + (R)-Glycerate -> 3-Phospho-D-glycerate + ADP + H+  (cytosol)
   Genes: glxK

3. Glycolate dehydrogenase (NAD), EC 1.1.1.79, 1.1.1.26, 1.1.1.29
   Glyoxylate + H+ + Nicotinamide adenine dinucleotide - reduced -> Glycolate + Nicotinamide adenine dinucleotide  (cytosol)
   Genes: ghrB or ycdW

4. Glycolate dehydrogenase (NADP), EC 1.1.1.79
   Glyoxylate + H+ + Nicotinamide adenine dinucleotide phosphate - reduced -> Glycolate + Nicotinamide adenine dinucleotide phosphate  (cytosol)
   Genes: ycdW or ghrB